GPT2: innate immunity interactions
Curated in InnateDB. Organism: Homo sapiens.

- APP interacts with GPT2 (physical association). protein array, PMID 21832049